Curated chemical-gene interactions, Comparative Toxicogenomics Database
Organism: Rattus norvegicus

Effects on cell and tissue processes:
- the compound results in decreased spike train, in Brain, Neurons (PMID 29432603)

Compound: Tranexamic Acid (MeSH D014148)
